A compound

## Properties
Formula: C20H24O10
Exact mass: 424.1369
Mol weight: 424.3986

## Classification
Lipids > PR  Prenol lipids > PR01 Isoprenoids > PR0104 C20 isoprenoids (diterpenes) > PR010454 Ginkgolides and Bilobalides
Phytochemical compounds > Terpenoids > Diterpenoids (C20) > Ginkgolides

Name of this compound: Ginkgolide B
KEGG compound C07602

## Cross-references
CAS: 15291-77-7
PubChem: 9804
ChEBI: 5356
LIPIDMAPS: LMPR0104540002
KNApSAcK: C00035830
3DMET: B05251
NIKKAJI: J39.135B
